Estradiol (part 26 of 36)
Homo sapiens, Comparative Toxicogenomics Database, MeSH D004958

- [Estradiol co-treated with TGFB1 protein] results in decreased expression of PSTPIP2 mRNA (PMID 30165855)
- [Estradiol co-treated with TGFB1 protein] results in decreased expression of PTAFR mRNA (PMID 30165855)
- [Estradiol co-treated with Norethindrone Acetate] results in increased expression of PTEN mRNA (PMID 22217510)
- [Estradiol co-treated with Tetrachlorodibenzodioxin] results in increased expression of PTGER4 mRNA (PMID 19619570)
- [Estradiol co-treated with TGFB1 protein] results in decreased expression of PTGER4 mRNA (PMID 30165855)
- Estradiol inhibits the reaction [TNF protein results in increased expression of PTGER4 mRNA] (PMID 24771768)
- [Estradiol co-treated with Tetrachlorodibenzodioxin] results in increased expression of PTGES mRNA (PMID 19619570)
- [Estradiol co-treated with TGFB1 protein] results in decreased expression of PTGES mRNA (PMID 30165855)
- [Estradiol co-treated with TGFB1 protein] results in increased expression of PTGFRN mRNA (PMID 30165855)
- [Estradiol co-treated with Progesterone] results in decreased expression of PTGR1 mRNA (PMID 20660070)
- [Estradiol co-treated with Progesterone] results in increased expression of PTGS1 mRNA (PMID 20660070)
- [Progesterone co-treated with Estradiol] results in increased expression of PTGS1 mRNA (PMID 17404688)
- Acetylcysteine inhibits the reaction [Estradiol promotes the reaction [[2-hydroxyestradiol co-treated with 4-hydroxyestradiol] results in increased expression of PTGS2 mRNA]] (PMID 18480072)
- BAY 11-7085 inhibits the reaction [Estradiol promotes the reaction [[2-hydroxyestradiol co-treated with 4-hydroxyestradiol] results in increased expression of PTGS2 mRNA]] (PMID 18480072)
- [Estradiol co-treated with 3,4,5,3',4'-pentachlorobiphenyl] results in increased expression of PTGS2 mRNA (PMID 21513769)
- [Estradiol co-treated with 3,4,5,3',4'-pentachlorobiphenyl] results in increased expression of PTGS2 protein (PMID 21513769)
- [Estradiol co-treated with Progesterone] results in decreased expression of PTGS2 mRNA (PMID 20660070)
- [Estradiol co-treated with TGFB1 protein] results in increased expression of PTGS2 mRNA (PMID 30165855)
- Estradiol promotes the reaction [[2-hydroxyestradiol co-treated with 4-hydroxyestradiol] results in increased expression of PTGS2 mRNA] (PMID 18480072)
- Estradiol promotes the reaction [3,4,5,3',4'-pentachlorobiphenyl results in increased expression of PTGS2 mRNA] (PMID 21513769)
- Fulvestrant inhibits the reaction [Estradiol results in decreased expression of PTGS2 mRNA] (PMID 31646340)
- [Progesterone co-treated with Estradiol] results in increased expression of PTGS2 mRNA (PMID 17404688)
- [Progesterone co-treated with Estradiol] results in decreased expression of PTH2R mRNA (PMID 17404688)
- [Estradiol co-treated with TGFB1 protein] results in increased expression of PTHLH mRNA (PMID 30165855)
- [Progesterone co-treated with Estradiol] results in decreased expression of PTHLH mRNA (PMID 17404688)
- [Estradiol co-treated with Bucladesine co-treated with Medroxyprogesterone Acetate] results in increased expression of PTK7 mRNA (PMID 20823114)
- Cycloheximide inhibits the reaction [Medroxyprogesterone Acetate inhibits the reaction [Estradiol results in increased expression of PTP4A1 mRNA]] (PMID 19146866)
- Cycloheximide promotes the reaction [Estradiol results in increased expression of PTP4A1 mRNA] (PMID 19146866)
- Dexamethasone inhibits the reaction [Estradiol results in increased expression of PTP4A1 mRNA] (PMID 19146866)
- Medroxyprogesterone Acetate inhibits the reaction [Estradiol results in increased expression of PTP4A1 mRNA] (PMID 19146866)
- [Estradiol co-treated with Bucladesine co-treated with Medroxyprogesterone Acetate] results in increased expression of PTPA mRNA (PMID 20823114)
- [Estradiol co-treated with Norethindrone Acetate] results in increased expression of PTPN12 mRNA (PMID 22217510)
- [Estradiol co-treated with Tetrachlorodibenzodioxin] results in increased expression of PTPN13 mRNA (PMID 19619570)
- [Estradiol co-treated with TGFB1 protein] results in increased expression of PTPN21 mRNA (PMID 30165855)
- [Estradiol co-treated with TGFB1 protein] results in increased expression of PTPRB mRNA (PMID 30165855)
- [Estradiol co-treated with Tetrachlorodibenzodioxin] results in decreased expression of PTPRE mRNA (PMID 19619570)
- [Estradiol co-treated with TGFB1 protein] results in increased expression of PTPRE mRNA (PMID 30165855)
- Estradiol inhibits the reaction [afimoxifene results in increased expression of PTPRG mRNA] (PMID 16849584)
- [Estradiol co-treated with TGFB1 protein] results in decreased expression of PTPRH mRNA (PMID 30165855)
- [Estradiol co-treated with Progesterone] results in increased expression of PTPRJ mRNA (PMID 20660070)
- [Estradiol co-treated with TGFB1 protein] results in increased expression of PTPRK mRNA (PMID 30165855)
- [Estradiol co-treated with TGFB1 protein] results in increased expression of PTPRN mRNA (PMID 30165855)
- [Estradiol co-treated with TGFB1 protein] results in increased expression of PTPRO mRNA (PMID 30165855)
- [Estradiol co-treated with TGFB1 protein] results in decreased expression of PTPRQ mRNA (PMID 30165855)
- [Progesterone co-treated with Estradiol] results in increased expression of PTPRR mRNA (PMID 17404688)
- [Estradiol co-treated with TGFB1 protein] results in decreased expression of PWWP2B mRNA (PMID 30165855)
- [Estradiol co-treated with TGFB1 protein] results in decreased expression of PWWP3B mRNA (PMID 30165855)
- [Estradiol co-treated with TGFB1 protein] results in increased expression of PXN mRNA (PMID 30165855)
- [Estradiol co-treated with Norethindrone Acetate] results in increased expression of PYGL mRNA (PMID 22217510)
- [Estradiol co-treated with TGFB1 protein] results in increased expression of PYGO1 mRNA (PMID 30165855)
- [Estradiol co-treated with Tetrachlorodibenzodioxin] results in decreased expression of QKI mRNA (PMID 19619570)
- [Raloxifene Hydrochloride co-treated with Estradiol] results in increased expression of QKI mRNA (PMID 21185374)
- [Estradiol co-treated with TGFB1 protein] results in increased expression of QPCT mRNA (PMID 30165855)
- [Progesterone co-treated with Estradiol] results in decreased expression of QPCT mRNA (PMID 17404688)
- [Estradiol co-treated with TGFB1 protein] results in increased expression of RAB11FIP5 mRNA (PMID 30165855)
- [Progesterone co-treated with Estradiol] results in decreased expression of RAB15 mRNA (PMID 17404688)
- [Estradiol co-treated with TGFB1 protein] results in decreased expression of RAB17 mRNA (PMID 30165855)
- [Estradiol co-treated with Bucladesine co-treated with Medroxyprogesterone Acetate] results in increased expression of RAB1B mRNA (PMID 20823114)
- [Estradiol co-treated with TGFB1 protein] results in decreased expression of RAB20 mRNA (PMID 30165855)
- [Estradiol co-treated with TGFB1 protein] results in decreased expression of RAB25 mRNA (PMID 30165855)
- [Estradiol co-treated with Tetrachlorodibenzodioxin] results in increased expression of RAB26 mRNA (PMID 19619570)
- [Estradiol co-treated with TGFB1 protein] results in decreased expression of RAB26 mRNA (PMID 30165855)
- [Estradiol co-treated with TGFB1 protein] results in decreased expression of RAB27B mRNA (PMID 30165855)
- [Estradiol co-treated with TGFB1 protein] results in decreased expression of RAB30 mRNA (PMID 30165855)
- Estradiol inhibits the reaction [afimoxifene results in increased expression of RAB30 mRNA] (PMID 16849584)
- [Estradiol co-treated with Bucladesine co-treated with Medroxyprogesterone Acetate] results in increased expression of RAB31 mRNA (PMID 20823114)
- [Estradiol co-treated with Progesterone] results in decreased expression of RAB31 mRNA (PMID 20660070)
- [Estradiol co-treated with Tetrachlorodibenzodioxin] results in decreased expression of RAB31 mRNA (PMID 19619570)
- [Estradiol co-treated with TGFB1 protein] results in decreased expression of RAB38 mRNA (PMID 30165855)
- [Estradiol co-treated with TGFB1 protein] results in decreased expression of RAB3A mRNA (PMID 30165855)
- [Estradiol co-treated with TGFB1 protein] results in increased expression of RAB3B mRNA (PMID 30165855)
- [Estradiol co-treated with TGFB1 protein] results in decreased expression of RAB3D mRNA (PMID 30165855)
- [Estradiol co-treated with TGFB1 protein] results in decreased expression of RAB7B mRNA (PMID 30165855)
- [Estradiol co-treated with TGFB1 protein] results in decreased expression of RABGGTA mRNA (PMID 30165855)
- [Estradiol co-treated with Progesterone] results in decreased expression of RAC2 mRNA (PMID 20660070)
- [Parathion co-treated with Estradiol] results in increased expression of RAC3 protein (PMID 17622325)
- [Estradiol co-treated with TGFB1 protein] results in decreased expression of RAET1E mRNA (PMID 30165855)
- [Estradiol co-treated with Progesterone] results in increased expression of RAI1 mRNA (PMID 21453500)
- [Estradiol co-treated with Progesterone] results in decreased expression of RAI14 mRNA (PMID 20660070)
- [Estradiol co-treated with Tetrachlorodibenzodioxin] results in increased expression of RAI14 mRNA (PMID 19619570)
- [Estradiol co-treated with TGFB1 protein] results in increased expression of RAI14 mRNA (PMID 30165855)
- Fulvestrant inhibits the reaction [Estradiol results in decreased expression of RALA mRNA] (PMID 31646340)
- [Estradiol co-treated with Norethindrone Acetate] results in increased expression of RALB mRNA (PMID 22217510)
- [Estradiol co-treated with TGFB1 protein] results in decreased expression of RALGAPA2 mRNA (PMID 30165855)
- [Estradiol co-treated with TGFB1 protein] results in decreased expression of RALGDS mRNA (PMID 30165855)
- [Estradiol co-treated with TGFB1 protein] results in decreased expression of RALGPS1 mRNA (PMID 30165855)
- [Estradiol co-treated with TGFB1 protein] results in increased expression of RAMP2 mRNA (PMID 30165855)
- [Estradiol co-treated with Bucladesine co-treated with Medroxyprogesterone Acetate] results in decreased expression of RAN mRNA (PMID 20823114)
- [Estradiol co-treated with TGFB1 protein] results in decreased expression of RAP1GAP mRNA (PMID 30165855)
- [Estradiol co-treated with TGFB1 protein] results in increased expression of RAP1GAP2 mRNA (PMID 30165855)
- [Estradiol co-treated with TGFB1 protein] results in increased expression of RAPGEF2 mRNA (PMID 30165855)
- [Estradiol co-treated with TGFB1 protein] results in decreased expression of RAPGEFL1 mRNA (PMID 30165855)
- [Estradiol co-treated with Tetrachlorodibenzodioxin] results in decreased expression of RARA mRNA (PMID 19619570)
- Fulvestrant inhibits the reaction [Estradiol results in increased expression of RARA mRNA] (PMID 31646340)
- Estradiol promotes the reaction [Decitabine results in increased expression of RARB mRNA] (PMID 22082530)
- [Estradiol results in increased expression of RARB mRNA] which results in increased susceptibility to Cisplatin (PMID 28323900)
- [Estradiol results in increased expression of RARB mRNA] which results in increased susceptibility to Doxorubicin (PMID 28323900)
- N-(2,3-dichloro-4-hydroxyphenyl)-1-methylcyclohexanecarboxamide promotes the reaction [Estradiol results in decreased expression of RARB mRNA] (PMID 23436777)
- [Estradiol co-treated with TGFB1 protein] results in decreased expression of RARG mRNA (PMID 30165855)
- [Progesterone co-treated with Estradiol] results in decreased expression of RARRES1 mRNA (PMID 17404688)
- [Estradiol co-treated with TGFB1 protein] results in decreased expression of RARRES2 mRNA (PMID 30165855)
- [Estradiol co-treated with TGFB1 protein] results in decreased expression of RARRES3 mRNA (PMID 30165855)
- [Estradiol co-treated with TGFB1 protein] results in increased expression of RASA3 mRNA (PMID 30165855)
- [Estradiol co-treated with TGFB1 protein] results in decreased expression of RASAL1 mRNA (PMID 30165855)
- [Estradiol co-treated with Progesterone] results in increased expression of RASD1 mRNA (PMID 20660070)
- [Estradiol co-treated with TGFB1 protein] results in decreased expression of RASEF mRNA (PMID 30165855)
- [Estradiol co-treated with TGFB1 protein] results in decreased expression of RASGRF1 mRNA (PMID 30165855)
- [Estradiol co-treated with Progesterone] results in decreased expression of RASGRP1 mRNA (PMID 20660070)
- [Estradiol co-treated with Tetrachlorodibenzodioxin] results in decreased expression of RASGRP1 mRNA (PMID 19619570)
- [Estradiol co-treated with TGFB1 protein] results in decreased expression of RASGRP2 mRNA (PMID 30165855)
- [Estradiol co-treated with TGFB1 protein] results in decreased expression of RASL10B mRNA (PMID 30165855)
- [Estradiol co-treated with TGFB1 protein] results in increased expression of RASL11B mRNA (PMID 30165855)
- [Progesterone co-treated with Estradiol] results in decreased expression of RASL12 mRNA (PMID 17404688)
- [Estradiol co-treated with TGFB1 protein] results in increased expression of RASSF10 mRNA (PMID 30165855)
- [Estradiol co-treated with Progesterone] results in increased expression of RASSF4 mRNA (PMID 20660070)
- [Estradiol co-treated with TGFB1 protein] results in decreased expression of RASSF5 mRNA (PMID 30165855)
- [Estradiol co-treated with TGFB1 protein] results in decreased expression of RASSF6 mRNA (PMID 30165855)
- Progesterone inhibits the reaction [Estradiol results in increased expression of RASSF9 mRNA] (PMID 21795739)
- sodium arsenite inhibits the reaction [Estradiol results in increased phosphorylation of RB1 protein] (PMID 28880708)
- Tetrachlorodibenzodioxin inhibits the reaction [Estradiol results in increased phosphorylation of RB1 protein] (PMID 9705214)
- [Progesterone co-treated with Estradiol] results in decreased expression of RBBP6 mRNA (PMID 17404688)
- [Estradiol co-treated with Progesterone] results in decreased expression of RBBP8 mRNA (PMID 20660070)
- [Estradiol co-treated with Tetrachlorodibenzodioxin] results in decreased expression of RBBP8 mRNA (PMID 19619570)
- [Estradiol co-treated with TGFB1 protein] results in decreased expression of RBBP8NL mRNA (PMID 30165855)
- [Estradiol co-treated with Tetrachlorodibenzodioxin] results in increased expression of RBL2 mRNA (PMID 19619570)
- [Estradiol co-treated with TGFB1 protein] results in increased expression of RBM24 mRNA (PMID 30165855)
- [Estradiol co-treated with TGFB1 protein] results in decreased expression of RBM47 mRNA (PMID 30165855)
- [Estradiol co-treated with TGFB1 protein] results in increased expression of RBMS2 mRNA (PMID 30165855)
- [Estradiol co-treated with Progesterone] results in increased expression of RBMS3 mRNA (PMID 20660070)
- [Estradiol co-treated with Progesterone] results in decreased expression of RBP1 mRNA (PMID 20660070)
- [Estradiol co-treated with TGFB1 protein] results in increased expression of RBP1 mRNA (PMID 30165855)
- Estradiol results in increased expression of and results in increased secretion of RBP4 protein (PMID 17456573)
- [Progesterone co-treated with Estradiol] results in increased expression of RBP4 mRNA (PMID 17404688)
- [Estradiol co-treated with TGFB1 protein] results in increased expression of RBPMS mRNA (PMID 30165855)
- [Estradiol co-treated with TGFB1 protein] results in increased expression of RCN3 mRNA (PMID 30165855)
- [Estradiol co-treated with TGFB1 protein] results in decreased expression of RCSD1 mRNA (PMID 30165855)
- [Estradiol co-treated with TGFB1 protein] results in increased expression of RDH16 mRNA (PMID 30165855)
- [Estradiol co-treated with TGFB1 protein] results in decreased expression of RDH5 mRNA (PMID 30165855)
- [Estradiol co-treated with TGFB1 protein] results in decreased expression of RDM1 mRNA (PMID 30165855)
- [Estradiol co-treated with Progesterone] results in decreased expression of RECK mRNA (PMID 20660070)
- [Estradiol co-treated with Tetrachlorodibenzodioxin] results in increased expression of REEP1 mRNA (PMID 19619570)
- [Estradiol co-treated with TGFB1 protein] results in decreased expression of REEP2 mRNA (PMID 30165855)
- [Estradiol co-treated with TGFB1 protein] results in decreased expression of REEP6 mRNA (PMID 30165855)
- Estradiol inhibits the reaction [TNF protein results in increased activity of RELA protein] (PMID 12574206)
- Estradiol promotes the reaction [TNF protein results in increased activity of RELA protein] (PMID 12574206)
- [Estradiol co-treated with Norethindrone Acetate] results in increased expression of REM2 mRNA (PMID 22217510)
- [Estradiol co-treated with TGFB1 protein] results in decreased expression of REPIN1 mRNA (PMID 30165855)
- [Estradiol co-treated with Norethindrone Acetate] results in increased expression of REPS2 mRNA (PMID 22217510)
- Raloxifene Hydrochloride inhibits the reaction [Estradiol results in increased expression of RERG mRNA] (PMID 21185374)
- [Estradiol co-treated with Bucladesine co-treated with Medroxyprogesterone Acetate] results in decreased expression of RET mRNA (PMID 20823114)
- Tamoxifen inhibits the reaction [Estradiol results in increased expression of RET mRNA] (PMID 24758408)
- [Estradiol co-treated with Progesterone] results in decreased expression of RETREG1 mRNA (PMID 20660070)
- [Estradiol co-treated with TGFB1 protein] results in decreased expression of RETREG1 mRNA (PMID 30165855)
- [Progesterone co-treated with Estradiol] results in increased expression of RETREG1 mRNA (PMID 17404688)
- [Estradiol co-treated with Progesterone] results in increased expression of REV3L mRNA (PMID 20660070)
- [Estradiol co-treated with TGFB1 protein] results in increased expression of REXO2 mRNA (PMID 30165855)
- [Estradiol co-treated with Progesterone] results in increased expression of RFLNB mRNA (PMID 20660070)
- [Estradiol co-treated with TGFB1 protein] results in increased expression of RFLNB mRNA (PMID 30165855)
- [Estradiol co-treated with Tetrachlorodibenzodioxin] results in increased expression of RFTN1 mRNA (PMID 19619570)
- [Estradiol co-treated with TGFB1 protein] results in increased expression of RFTN1 mRNA (PMID 30165855)
- [Progesterone co-treated with Estradiol] results in increased expression of RGCC mRNA (PMID 17404688)
- [Estradiol co-treated with TGFB1 protein] results in decreased expression of RGL3 mRNA (PMID 30165855)
- [Estradiol co-treated with Norethindrone Acetate] results in increased expression of RGL4 mRNA (PMID 22217510)
- [Estradiol co-treated with TGFB1 protein] results in decreased expression of RGMA mRNA (PMID 30165855)
- [Estradiol co-treated with Bucladesine co-treated with Medroxyprogesterone Acetate] results in decreased expression of RGS10 mRNA (PMID 20823114)
- [Estradiol co-treated with TGFB1 protein] results in decreased expression of RGS16 mRNA (PMID 30165855)
- [Estradiol co-treated with TGFB1 protein] results in increased expression of RGS17 mRNA (PMID 30165855)
- [Estradiol co-treated with Progesterone] results in increased expression of RGS2 mRNA (PMID 20660070)
- [Progesterone co-treated with Estradiol] results in increased expression of RGS2 mRNA (PMID 17404688)
- [Estradiol co-treated with Progesterone] results in decreased expression of RGS3 mRNA (PMID 20660070)
- [Progesterone co-treated with Estradiol] results in decreased expression of RGS3 mRNA (PMID 17404688)
- [Progesterone co-treated with Estradiol] results in decreased expression of RGS4 mRNA (PMID 17404688)
- [Progesterone co-treated with Estradiol] results in decreased expression of RGS5 mRNA (PMID 17404688)
- [Estradiol co-treated with TGFB1 protein] results in increased expression of RGS7 mRNA (PMID 30165855)
- [Estradiol co-treated with TGFB1 protein] results in decreased expression of RHBDL1 mRNA (PMID 30165855)
- [Estradiol co-treated with TGFB1 protein] results in increased expression of RHEBL1 mRNA (PMID 30165855)
- [Parathion co-treated with Estradiol] results in increased expression of RHOA protein (PMID 17622325)
- [Estradiol co-treated with Tetrachlorodibenzodioxin] results in decreased expression of RHOBTB1 mRNA (PMID 19619570)
- [Estradiol co-treated with TGFB1 protein] results in increased expression of RHOBTB1 mRNA (PMID 30165855)
- [Estradiol co-treated with Bucladesine co-treated with Medroxyprogesterone Acetate] results in decreased expression of RHOBTB3 mRNA (PMID 20823114)
- [Estradiol co-treated with TGFB1 protein] results in increased expression of RHOU mRNA (PMID 30165855)
- [Estradiol co-treated with TGFB1 protein] results in decreased expression of RHOV mRNA (PMID 30165855)
- [Estradiol co-treated with TGFB1 protein] results in decreased expression of RHPN1 mRNA (PMID 30165855)
- [Estradiol co-treated with TGFB1 protein] results in decreased expression of RHPN2 mRNA (PMID 30165855)
- 3,3'-diindolylmethane inhibits the reaction [Estradiol results in increased expression of RIBC1 mRNA] (PMID 11179685)
- Tetrachlorodibenzodioxin inhibits the reaction [Estradiol results in increased expression of RIBC1 mRNA] (PMID 11179685)
- [Estradiol co-treated with Tetrachlorodibenzodioxin] results in increased expression of RIGI mRNA (PMID 19619570)
- [Estradiol co-treated with Norethindrone Acetate] results in increased expression of RILPL2 mRNA (PMID 22217510)
- [Estradiol co-treated with Progesterone] results in decreased expression of RILPL2 mRNA (PMID 20660070)
- [Estradiol co-treated with TGFB1 protein] results in increased expression of RIMBP3 mRNA (PMID 30165855)
- [Estradiol co-treated with TGFB1 protein] results in decreased expression of RIMS4 mRNA (PMID 30165855)
- [Estradiol co-treated with Bucladesine co-treated with Medroxyprogesterone Acetate] results in increased expression of RIN1 mRNA (PMID 20823114)
- [Estradiol co-treated with TGFB1 protein] results in decreased expression of RIN1 mRNA (PMID 30165855)
- [Estradiol co-treated with TGFB1 protein] results in decreased expression of RINL mRNA (PMID 30165855)
- Estradiol inhibits the reaction [Etoposide results in increased expression of RIPK2 mRNA] (PMID 19426747)
- [Estradiol co-treated with Norethindrone Acetate] results in increased expression of RIPOR2 mRNA (PMID 22217510)
- Tetrachlorodibenzodioxin inhibits the reaction [Estradiol results in increased expression of RLN1 mRNA] (PMID 19416221)
- Fulvestrant inhibits the reaction [Estradiol results in increased expression of RLN2 mRNA] (PMID 19416221)
- Tetrachlorodibenzodioxin inhibits the reaction [Estradiol results in increased expression of RLN2 mRNA] (PMID 19416221)
- [Estradiol co-treated with TGFB1 protein] results in decreased expression of RMND5A mRNA (PMID 30165855)
- [Estradiol co-treated with TGFB1 protein] results in decreased expression of RMND5B mRNA (PMID 30165855)
- 3,3'-diindolylmethane inhibits the reaction [Estradiol results in increased expression of RNA28SN4 mRNA] (PMID 11179685)
- Tetrachlorodibenzodioxin inhibits the reaction [Estradiol results in increased expression of RNA28SN4 mRNA] (PMID 11179685)
- [Estradiol co-treated with Tetrachlorodibenzodioxin] results in increased expression of RNASE4 mRNA (PMID 19619570)
- [Estradiol co-treated with TGFB1 protein] results in increased expression of RNASE7 mRNA (PMID 30165855)
- [Estradiol co-treated with TGFB1 protein] results in decreased expression of RNASET2 mRNA (PMID 30165855)
- [Estradiol co-treated with Tetrachlorodibenzodioxin] results in increased expression of RND1 mRNA (PMID 19619570)
- [Estradiol co-treated with TGFB1 protein] results in decreased expression of RND2 mRNA (PMID 30165855)
- [Estradiol co-treated with TGFB1 protein] results in increased expression of RNF122 mRNA (PMID 30165855)
- [Estradiol co-treated with Progesterone] results in increased expression of RNF125 mRNA (PMID 20660070)
- [Estradiol co-treated with TGFB1 protein] results in decreased expression of RNF125 mRNA (PMID 30165855)
- [Estradiol co-treated with Norethindrone Acetate] results in increased expression of RNF135 mRNA (PMID 22217510)
- [Estradiol co-treated with Progesterone] results in decreased expression of RNF139 mRNA (PMID 21453500)
- [Estradiol co-treated with Progesterone] results in increased expression of RNF144B mRNA (PMID 20660070)
- [Estradiol co-treated with TGFB1 protein] results in decreased expression of RNF144B mRNA (PMID 30165855)
- [Raloxifene Hydrochloride co-treated with Estradiol] results in increased expression of RNF144B mRNA (PMID 21185374)
- [Estradiol co-treated with Progesterone] results in increased expression of RNF150 mRNA (PMID 20660070)
- [Estradiol co-treated with TGFB1 protein] results in increased expression of RNF19A mRNA (PMID 30165855)
- [Estradiol co-treated with TGFB1 protein] results in decreased expression of RNF208 mRNA (PMID 30165855)
- [Estradiol co-treated with TGFB1 protein] results in decreased expression of RNF223 mRNA (PMID 30165855)
- [Estradiol co-treated with Tetrachlorodibenzodioxin] results in increased expression of RNF32 mRNA (PMID 19619570)
- [Estradiol co-treated with TGFB1 protein] results in decreased expression of RNF39 mRNA (PMID 30165855)
- [Estradiol co-treated with TGFB1 protein] results in decreased expression of RNFT2 mRNA (PMID 30165855)
- [Progesterone co-treated with Estradiol] results in increased expression of RNU11 mRNA (PMID 22950660)
- [Estradiol co-treated with Progesterone] results in decreased expression of ROBO1 mRNA (PMID 20660070)
- [Estradiol co-treated with TGFB1 protein] results in increased expression of ROBO3 mRNA (PMID 30165855)
- [Estradiol co-treated with TGFB1 protein] results in increased expression of ROBO4 mRNA (PMID 30165855)
- Estradiol inhibits the reaction [TNF protein results in increased expression of ROCK1 mRNA] (PMID 24771768)
- [Estradiol co-treated with TGFB1 protein] results in increased expression of ROR1 mRNA (PMID 30165855)
- [Estradiol co-treated with TGFB1 protein] results in decreased expression of ROR2 mRNA (PMID 30165855)
- [Estradiol co-treated with Progesterone] results in increased expression of RORB mRNA (PMID 20660070)
- [Estradiol co-treated with TGFB1 protein] results in decreased expression of RORC mRNA (PMID 30165855)
- [Estradiol co-treated with TGFB1 protein] results in increased expression of ROS1 mRNA (PMID 30165855)
- [Estradiol co-treated with Tetrachlorodibenzodioxin] results in increased expression of RPH3AL mRNA (PMID 19619570)
- 3,3'-diindolylmethane inhibits the reaction [Estradiol results in increased expression of RPL10 mRNA] (PMID 11179685)
- 3,3'-diindolylmethane promotes the reaction [Estradiol results in increased expression of RPL10 mRNA] (PMID 11179685)
- Tetrachlorodibenzodioxin inhibits the reaction [Estradiol results in increased expression of RPL10 mRNA] (PMID 11179685)
- 3,3'-diindolylmethane promotes the reaction [Estradiol results in increased expression of RPL13A mRNA] (PMID 11179685)
- Tetrachlorodibenzodioxin inhibits the reaction [Estradiol results in increased expression of RPL13A mRNA] (PMID 11179685)
- [Progesterone co-treated with Estradiol] results in decreased expression of RPL27A mRNA (PMID 17404688)
- 3,3'-diindolylmethane inhibits the reaction [Estradiol results in increased expression of RPL31 mRNA] (PMID 11179685)
- Tetrachlorodibenzodioxin inhibits the reaction [Estradiol results in increased expression of RPL31 mRNA] (PMID 11179685)
- 3,3'-diindolylmethane inhibits the reaction [Estradiol results in decreased expression of RPL41 mRNA] (PMID 11179685)
- Tetrachlorodibenzodioxin promotes the reaction [Estradiol results in decreased expression of RPL41 mRNA] (PMID 11179685)
- [Estradiol co-treated with Bucladesine co-treated with Medroxyprogesterone Acetate] results in decreased expression of RPL5P29 mRNA (PMID 20823114)
- 3,3'-diindolylmethane inhibits the reaction [Estradiol results in increased expression of RPL7 mRNA] (PMID 11179685)
- Tetrachlorodibenzodioxin inhibits the reaction [Estradiol results in increased expression of RPL7 mRNA] (PMID 11179685)
- 3,3'-diindolylmethane inhibits the reaction [Estradiol results in decreased expression of RPLP0 mRNA] (PMID 11179685)
- Tetrachlorodibenzodioxin promotes the reaction [Estradiol results in decreased expression of RPLP0 mRNA] (PMID 11179685)
- [Estradiol co-treated with Bucladesine co-treated with Medroxyprogesterone Acetate] results in increased expression of RPN1 mRNA (PMID 20823114)
- [Estradiol co-treated with Tetrachlorodibenzodioxin] results in increased expression of RPRM mRNA (PMID 19619570)
- 3,3'-diindolylmethane inhibits the reaction [Estradiol results in decreased expression of RPS15A mRNA] (PMID 11179685)
- Tetrachlorodibenzodioxin promotes the reaction [Estradiol results in decreased expression of RPS15A mRNA] (PMID 11179685)
- 3,3'-diindolylmethane inhibits the reaction [Estradiol results in decreased expression of RPS17 mRNA] (PMID 11179685)
- Tetrachlorodibenzodioxin promotes the reaction [Estradiol results in decreased expression of RPS17 mRNA] (PMID 11179685)
- [Progesterone co-treated with Estradiol] results in decreased expression of RPS20 mRNA (PMID 17404688)
- 3,3'-diindolylmethane inhibits the reaction [Estradiol results in increased expression of RPS3 mRNA] (PMID 11179685)
- Tetrachlorodibenzodioxin inhibits the reaction [Estradiol results in increased expression of RPS3 mRNA] (PMID 11179685)
- 3,3'-diindolylmethane promotes the reaction [Estradiol results in increased expression of RPS4X mRNA] (PMID 11179685)
- Tetrachlorodibenzodioxin inhibits the reaction [Estradiol results in increased expression of RPS4X mRNA] (PMID 11179685)
- 3,3'-diindolylmethane promotes the reaction [Estradiol results in increased expression of RPS6 mRNA] (PMID 11179685)
- 4-(6-bromo-1,3-benzodioxol-5-yl)-3a,4,5,9b-3H-cyclopenta(c)quinoline inhibits the reaction [Estradiol results in increased phosphorylation of RPS6 protein] (PMID 30641053)
